14alpha-Formylsteroid + 2 Reduced ferredoxin + 2 H+ + Oxygen <=> Delta14-Steroid + Formate + 2 Oxidized ferredoxin + H2O
KEGG reaction R12322

[Equation]
14alpha-Formylsteroid + 2 Reduced ferredoxin + 2 H+ + Oxygen <=> Delta14-Steroid + Formate + 2 Oxidized ferredoxin + H2O

[Compounds]
* H2O (C00001, H2O)
* Oxygen (C00007, O2)
* Formate (C00058, CH2O2)
* H+ (C00080, H)
* Reduced ferredoxin (C00138)
* Oxidized ferredoxin (C00139)
* Delta14-Steroid (C21919, C19H30)
* 14alpha-Formylsteroid (C21921, C20H32O)

[Enzymes]
* sterol 14alpha-demethylase (ferredoxin) (EC 1.14.15.36)

[Comment]
* the last step of three-step reaction (see R12317, R12318+R12321+R12322)
